Left side:
- (4Z,7Z,10Z,13Z,16Z,19Z)-docosahexaenoate (inside): CHEBI:77016; formula C22H31O2, charge -1; SMILES CC/C=C\C/C=C\C/C=C\C/C=C\C/C=C\C/C=C\CCC(=O)[O-]
- ATP [ATP(4−)]: CHEBI:30616; formula C10H12N5O13P3, charge -4; SMILES Nc1ncnc2c1ncn2[C@@H]1O[C@H](COP(=O)([O-])OP(=O)([O-])OP(=O)([O-])[O-])[C@@H](O)[C@H]1O
- H2O [water]: CHEBI:15377; formula H2O, charge 0; SMILES O
Right side:
- (4Z,7Z,10Z,13Z,16Z,19Z)-docosahexaenoate (outside): CHEBI:77016; formula C22H31O2, charge -1; SMILES CC/C=C\C/C=C\C/C=C\C/C=C\C/C=C\C/C=C\CCC(=O)[O-]
- ADP [ADP(3−)]: CHEBI:456216; formula C10H12N5O10P2, charge -3; SMILES Nc1ncnc2c1ncn2[C@@H]1O[C@H](COP(=O)([O-])OP(=O)([O-])[O-])[C@@H](O)[C@H]1O
- phosphate [hydrogenphosphate]: CHEBI:43474; formula HO4P, charge -2; SMILES O=P([O-])([O-])O
- H(+) [hydron]: CHEBI:15378; formula H, charge 1; SMILES [H+]
Reaction SMILES (left to right): CC/C=C\C/C=C\C/C=C\C/C=C\C/C=C\C/C=C\CCC(=O)[O-].NC1=NC=NC2=C1N=CN2[C@@H]1O[C@H](COP(=O)([O-])OP(=O)([O-])OP(=O)([O-])[O-])[C@@H](O)[C@H]1O.[H]O[H]>>CC/C=C\C/C=C\C/C=C\C/C=C\C/C=C\C/C=C\CCC(=O)[O-].NC1=NC=NC2=C1N=CN2[C@@H]1O[C@H](COP(=O)([O-])OP(=O)([O-])[O-])[C@@H](O)[C@H]1O.O=P([O-])([O-])O.[H+]
Status: approved, transport across a membrane, chemically balanced.

Enzymes curated in Swiss-Prot (3 proteins, 3 organisms):
- Homo sapiens (Human): ABCD3, ATP-binding cassette sub-family D member 3 (P28288; physiological direction left-to-right; curator inference; PMID:24333844, PMID:29397936)
- Mus musculus (Mouse): Abcd3, ATP-binding cassette sub-family D member 3 (P55096; physiological direction left-to-right; by similarity)
- Rattus norvegicus (Rat): Abcd3, ATP-binding cassette sub-family D member 3 (P16970; physiological direction left-to-right; by similarity)

Literature: PMID:24333844

These participants make up RHEA:67704: (4Z,7Z,10Z,13Z,16Z,19Z)-docosahexaenoate(in) + ATP + H2O = (4Z,7Z,10Z,13Z,16Z,19Z)-docosahexaenoate(out) + ADP + phosphate + H(+)
Specific form of: a long-chain fatty acid(in) + ATP + H2O = a long-chain fatty acid(out) + ADP + phosphate + H(+) (RHEA:67684)
